Fatty acid biosynthesis in Wolinella succinogenes (strain ATCC 29543 / DSM 1740 / CCUG 13145 / JCM 31913 / LMG 7466 / NCTC 11488 / FDC 602W) (Vibrio succinogenes)

Class: Lipid metabolism

Member: Acyl carrier protein, gene acpP (WS0630), UniProt Q7M9W1
  Location: Cytoplasm
  Function: Carrier of the growing fatty acid chain in fatty acid biosynthesis.
  Evidence for the pathway: by sequence model
